Relations of Homo sapiens RASGRP2 in Comparative Toxicogenomics Database, through Pathway Commons
Pathway Commons computed the links between genes from records about chemicals. Many just mean that two genes share a chemical or a treatment in the cited papers.

RASGRP2 has its expression controlled by INS [PMID 28628672]; NOG [PMID 27188386]; PPARA [PMID 19710929]; TGFB1 [PMID 30165855].
RASGRP2 is affected by 17beta-estradiol [PMID 30165855]; 3-isobutyl-1-methyl-7H-xanthine [PMID 28628672]; 4,4'-sulfonyldiphenol [PMID 28628672]; 5-aza-2'-deoxycytidine [PMID 23300844]; Vitamin E [PMID 19244175]; aflatoxin B1 [PMID 30157460]; all-trans-retinoic acid [PMID 15894607]; aristolochic acid A [PMID 33212167]; benzo[a]pyrene [PMID 27901495]; bisphenol F [PMID 34774955]; butanal [PMID 26079696]; carbamazepine [PMID 25979313]; cisplatin [PMID 23300844]; crocidolite asbestos [PMID 17331233]; dexamethasone [PMID 28628672]; dorsomorphin [PMID 27188386]; doxorubicin [PMID 29803840]; entinostat [PMID 26272509, 27188386]; hydrogen peroxide [PMID 20044591]; indometacin [PMID 28628672]; lead(0) [PMID 28903495]; nickel atom [PMID 24768652, 25583101]; ozone [PMID 35430440]; panobinostat [PMID 27188386]; pentanal [PMID 26079696].
RASGRP2 is affected by perfluorohexanesulfonic acid [PMID 25812627]; perfluorononanoic acid [PMID 25812627]; perfluorooctane-1-sulfonic acid [PMID 25812627]; perfluorooctanoic acid [PMID 25812627]; phenylmercury acetate [PMID 27188386]; pirinixic acid [PMID 19710929]; progesterone [PMID 21540246]; propanal [PMID 26079696]; sarin [PMID 19522546]; silicon dioxide [PMID 25895662, 34973136]; triclosan [PMID 30510588]; valproic acid [PMID 17963808, 24383497, 24935251, 25979313, 26272509, 27188386 and 2 more].